Organism: Homo sapiens
Source: iPTMnet

Substrates (phosphorylation sites) (28):
- ACACA (acetyl-CoA carboxylase alpha): S80 (HPRD); S22 (HPRD); S117 (HPRD); S78 (neXtProt); S80 (SIGNOR); PMID 18212344, 18669648, 18707149, 18767875, 19651622, 20068231, 20166139, 2900138, 7907095, 11052978, 17519230, 12015362
- ACACB (acetyl-CoA carboxylase beta): S222 (HPRD); S222 (SIGNOR); PMID 12413941, 14532170, 14613924, 20166139, 9148944
- AMOTL1 (angiomotin like 1): S793 (RLIMS-P); PMID 25373897
- BAIAP2 (BAR/IMD domain containing adaptor protein 2): S366 (SIGNOR); PMID 19933840, 22137581
- CDC27 (cell division cycle 27): S379 (SIGNOR); PMID 22137581
- CRTC2 (CREB regulated transcription coactivator 2): S171 (SIGNOR); PMID 16148943, 16308421, 20577053
- CTNNB1 (catenin beta 1): S552 (neXtProt); PMID 20361929
- EEF2K (eukaryotic elongation factor 2 kinase): S366 (HPRD); S398 (HPRD); S78 (HPRD); PMID 11171059, 11500364, 14709557, 15024086
- FLCN (folliculin): S62 (RLIMS-P); PMID 19914239
- FOXO3 (forkhead box O3): S413 (neXtProt); S588 (neXtProt); PMID 17711846
- FYN (FYN proto-oncogene, Src family tyrosine kinase): T12 (neXtProt); PMID 20558612
- HNF4A (hepatocyte nuclear factor 4 alpha): S313 (HPRD); PMID 12740371; S313 (HPRD); PMID 12740371
- IKBKB (inhibitor of nuclear factor kappa B kinase subunit beta): S177 (neXtProt); S181 (neXtProt); S177 (SIGNOR); S181 (SIGNOR); PMID 21673972
- MDM4 (MDM4 regulator of p53): S342 (RLIMS-P); PMID 24190973
- NOS3 (nitric oxide synthase 3): S1177 (neXtProt); S633 (neXtProt); PMID 19131647
- PAK2 (p21 (RAC1) activated kinase 2): S20 (SIGNOR); PMID 22137581
- PEA15 (proliferation and apoptosis adaptor protein 15): S116 (RLIMS-P); PMID 25096718
- PFKFB2 (6-phosphofructo-2-kinase/fructose-2,6-biphosphatase 2): S466 (HPRD); S466 (neXtProt); S466 (SIGNOR); PMID 12853467, 17924679, 18669648, 18767875, 19413330, 19651622, 20068231, 11069105
- PIKFYVE (phosphoinositide kinase, FYVE-type zinc finger containing): S307 (RLIMS-P); PMID 24070423
- PLD1 (phospholipase D1): S505 (SIGNOR); PMID 20231899
- PPP1R12C (protein phosphatase 1 regulatory subunit 12C): S452 (SIGNOR); PMID 22137581
- SIRT1 (sirtuin 1): T344 (RLIMS-P); PMID 22728651, 24959379
- SLC12A2 (solute carrier family 12 member 2): S242 (RLIMS-P); S77 (RLIMS-P); PMID 20442269
- SREBF1 (sterol regulatory element binding transcription factor 1): S396 (SIGNOR); PMID 21459323
- TBC1D1 (TBC1 domain family member 1): S237 (neXtProt); PMID 20837646
- TSC2 (TSC complex subunit 2): S1387 (SIGNOR); PMID 16959574
- ULK1 (unc-51 like autophagy activating kinase 1): S317 (SIGNOR); S556 (SIGNOR); S638 (SIGNOR); PMID 19584320, 21205641
- VASP (vasodilator stimulated phosphoprotein): S322 (SIGNOR); T278 (SIGNOR); PMID 21945940, 17082196

Enzyme: PRKAA2 (protein kinase AMP-activated catalytic subunit alpha 2)
